Type: synthetic organic

Targets:
- cyclin dependent kinase 1 [CDK1] (inhibitor, inhibition; pIC50 6.5; human)
- cyclin dependent kinase 2 [CDK2] (inhibitor, inhibition; pIC50 9.0; human)
- cyclin dependent kinase 4 [CDK4] (inhibitor, inhibition; pIC50 7.9; human)
- cyclin dependent kinase 6 [CDK6] (inhibitor, inhibition; pIC50 7.1; human)

Ligand: INCB127443